# FEN1
Organism: Homo sapiens

Complexes listed under this subunit:
1. FEN1 x2 [PDB; PDB:5fv7, PDB:3q8m]